Curated chemical-gene interactions, Comparative Toxicogenomics Database
Organism: Oryctolagus cuniculus

Interactions in context:
- DHRS11 protein results in increased reduction of the compound (PMID 30926317)
- Phenobarbital inhibits the reaction [DHRS11 protein results in increased reduction of the compound] (PMID 30926317)
- Tolbutamide inhibits the reaction [DHRS11 protein results in increased reduction of the compound] (PMID 30926317)

Compound: Acetohexamide (MeSH D000092)
